USP18 (Homo sapiens): relations recorded in Comparative Toxicogenomics Database
Pathway Commons computed the links between genes from records about chemicals. Many just mean that two genes share a chemical or a treatment in the cited papers.

USP18 changes the state of IL18 [PMID 33930521]; IL1B [PMID 33930521]; IL6 [PMID 33930521]; NFKBIA [PMID 33930521]; RELA [PMID 33930521]; TNF [PMID 33930521].
USP18 controls expression of TLR4 [PMID 33930521]; VEGFA [PMID 33930521].
USP18 has its expression controlled by IFNA1 [PMID 20370541]; IFNA13 [PMID 20370541]; INS [PMID 28628672]; NOG [PMID 27188386]; TGFB1 [PMID 30165855].
USP18 is affected by 17beta-estradiol [PMID 19484750, 19619570, 21185374, 30165855, 35192832]; 2,2',4,4'-Tetrabromodiphenyl ether [PMID 23146750]; 2,3,7,8-tetrachlorodibenzodioxine [PMID 19619570, 19770486, 34747641]; 3-isobutyl-1-methyl-7H-xanthine [PMID 28628672]; Arsenic [PMID 32802178]; Lactic Acid [PMID 30851411]; N(alpha)-methyl-L-tryptophan [PMID 31054353]; S-(1,2-dichlorovinyl)-L-cysteine [PMID 35811015]; Zinc deficiency [PMID 18356318]; all-trans-retinoic acid [PMID 16249480, 20935222, 23724009, 33167477]; alpha phellandrene [PMID 25075043]; benzene [PMID 20359517]; benzo[a]pyrene [PMID 32802178]; bis(2-ethylhexyl) phthalate [PMID 27405655, 31163220]; bisphenol A [PMID 28628672]; cisplatin [PMID 27392435]; cobalt dichloride [PMID 19320972]; copper(II) sulfate [PMID 19549813]; cyclosporin A [PMID 22147139]; dexamethasone [PMID 28628672]; dichloromethane [PMID 20359517]; dorsomorphin [PMID 27188386]; doxorubicin [PMID 29803840]; ethylbenzene [PMID 20359517]; indometacin [PMID 28628672].
USP18 is affected by iohexol [PMID 29705293]; iopamidol [PMID 29705293]; lipopolysaccharide [PMID 22687549, 25890327, 27339419, 33930521, 35811015]; methylmercury chloride [PMID 28001369]; nickel atom [PMID 24768652]; nickel sulfate [PMID 22714537]; o-xylene [PMID 20359517]; paracetamol [PMID 29067470]; perfluorooctanoic acid [PMID 37738295]; sunitinib [PMID 31533062]; temozolomide [PMID 31758290]; tofacitinib [PMID 25487280]; toluene [PMID 20359517, 28245982]; trichloroethene [PMID 20359517, 33387578]; urethane [PMID 28818685]; valproic acid [PMID 27188386, 28001369]; zidovudine [PMID 20370541].